Curated chemical-gene interactions, Comparative Toxicogenomics Database
Organism: Rattus norvegicus

The compound affects the secretion of protein:
- Hexb (PMID 7655991)

Compound: Hydroxyzine (MeSH D006919)
